Organism: Anoxybacillus flavithermus WK1
Source: RegPrecise 3
Regulator type: RNA regulatory element
Size: 2 genes in 1 operons
Method: comparative genomics reconstruction; positions are relative to the first gene's start codon

Regulated operons:
Operon rplM-rpsI
  Element: GTATGTATTTTAAAC... at -91 (score 44.8)
  rplM (Aflv_0138): 50S ribosomal protein L13
  rpsI (Aflv_0139): SSU ribosomal protein S9p (S16e)

Regulon: L13_leader regulon
Biological process: Ribosome biogenesis
Regulator family: RF00555
Regulog: L13_leader - Bacillales
